Nitrate reduction (assimilation) in Haloferax mediterranei (strain ATCC 33500 / DSM 1411 / JCM 8866 / NBRC 14739 / NCIMB 2177 / R-4) (Halobacterium mediterranei)

Class: Nitrogen metabolism

Member: Assimilatory nitrate reductase, gene nasA (HFX_2002), UniProt I3R634, EC 1.7.7.2
  nitrite + 2 oxidized [2Fe-2S]-[ferredoxin] + H2O = nitrate + 2 reduced [2Fe-2S]-[ferredoxin] + 2 H(+) [RHEA:21828] PMID:11731152
  Cofactors: [4Fe-4S] cluster, Mo-bis(molybdopterin guanine dinucleotide)
  Regulation: Inhibited by cyanide and azide.
  Location: Cytoplasm
  Evidence for the pathway: curator inference (PMID:16182473)
Member: Assimilatory ferredoxin-dependent nitrite reductase, gene nasD (HFX_2005), UniProt I3R637, EC 1.7.7.1
  6 oxidized [2Fe-2S]-[ferredoxin] + NH4(+) + 2 H2O = nitrite + 6 reduced [2Fe-2S]-[ferredoxin] + 8 H(+) [RHEA:18041] PMID:11267765
  Cofactors: siroheme, [4Fe-4S] cluster
  Regulation: Inhibited by cyanide and azide.
  Function: Catalyzes the reduction of nitrite to ammonium in the nitrate assimilation pathway, using ferredoxin as the electron donor. Can use reduced methyl viologen but neither NADPH nor NADH as electron donors.
  Evidence for the pathway: curator inference (PMID:16182473)
